(S)-beta-hydroxy-L-tryptophan (cpd34140) in ModelSEED biochemistry

formula C11H12N2O3, charge 0, mass 220.227; SMILES [NH3+][C@H](C(=O)[O-])[C@@H](O)c1c[nH]c2ccccc12; InChIKey ITFHGBKXKUVKBW-UWVGGRQHSA-N

MetaCyc CPD-18538

Formed in:
- H2O + Beta-hydroxy-Trp-Tryptophanyl-CP <=> H+ + ACP + (S)-beta-hydroxy-L-tryptophan (rxn44655)
Consumed in:
- O2 + (S)-beta-hydroxy-L-tryptophan => (R)-N-formyl-beta-hydroxy-L-kynurenine (rxn47311)